A drug

## Properties
  Formula: C10H16N2O3
  Exact mass: 212.1161
  Mol weight: 212.25

## Efficacy
  Sedative-hypnotic

## Pathways of the targets
  Neuroactive ligand-receptor interaction (hsa04080)
  GABAergic synapse (hsa04727)

## Class
  Neuropsychiatric agent
  DG01837  Barbiturate sedative-hypnotics

The drug described above: Butobarbital (BAN)
KEGG drug D02618
Also called: Butethal; Neonal (TN)

## Classification
  Anatomical Therapeutic Chemical (ATC) classification > N NERVOUS SYSTEM > N05 PSYCHOLEPTICS > N05C HYPNOTICS AND SEDATIVES > N05CA Barbiturates, plain > N05CA03 Butobarbital
  Drug groups > Neuropsychiatric agent > DG01837  Barbiturate sedative-hypnotics
  Target-based classification of drugs > Ion channels > Ligand-gated ion channels > GABA (ionotropic) > GABR
  Narcotics and psychotropics in Japan [br08308.html] > Psychotropics by Cabinet order Article 3 (78 substances)

## Comment
  Barbiturates
  ATC code: N05CA03

## Cross-references
  CAS: 77-28-1
  PubChem: 17396788
  LigandBox: D02618
  NIKKAJI: J4.556J
